dihydroorotate dehydrogenase (quinone)
Rhea reaction RHEA:30187 (part 1 of 2)

Enzyme classification: EC 1.3.5.2, dihydroorotate dehydrogenase (quinone)
Equation: (S)-dihydroorotate + a quinone = orotate + a quinol
Left side:
- (S)-dihydroorotate: CHEBI:30864; formula C5H5N2O4, charge -1; SMILES O=C1C[C@@H](C(=O)[O-])NC(=O)N1
- a quinone [1,4-benzoquinones]: CHEBI:132124; formula C6O2R4, charge 0; SMILES [1*]C1=C([2*])C(=O)C([3*])=C([4*])C1=O
Right side:
- orotate: CHEBI:30839; formula C5H3N2O4, charge -1; SMILES O=C([O-])c1cc(=O)[nH]c(=O)[nH]1
- a quinol [hydroquinones]: CHEBI:24646; formula C6H2O2R4, charge 0; SMILES [1*]c1c([2*])c(O)c([3*])c([4*])c1O
Reaction SMILES (left to right): O=C1C[C@@H](C(=O)[O-])NC(=O)N1.[1*]C1=C([2*])C(=O)C([3*])=C([4*])C1=O>>O=C1C=C(C(=O)[O-])NC(=O)N1.[1*]C1=C(O)C([4*])=C([3*])C(O)=C1[2*]
Status: approved, chemically balanced.
Gene Ontology function: GO:0106430 dihydroorotate dehydrogenase (quinone) activity
Cross-references: EcoCyc DIHYDROOROTATE-DEHYDROGENASE-RXN; MetaCyc DIHYDROOROTATE-DEHYDROGENASE-RXN; KEGG R01868
Specific form of: (S)-dihydroorotate + A = orotate + AH2 (RHEA:18073)
General form of 2 reaction(s):
- (S)-dihydroorotate + a ubiquinone = orotate + a ubiquinol (RHEA:28691)
- (S)-dihydroorotate + a menaquinone = orotate + a menaquinol (RHEA:29195)

Enzymes curated in Swiss-Prot (393 proteins, 393 organisms):
- Arabidopsis thaliana (Mouse-ear cress): PYRD, Dihydroorotate dehydrogenase (quinone), mitochondrial (P32746; experimental; PMID:12372626)
- Bos taurus (Bovine): DHODH, Dihydroorotate dehydrogenase (quinone), mitochondrial (Q5E9W3; physiological direction left-to-right; experimental; PMID:2540819, PMID:3733756)
- Candida albicans (strain SC5314 / ATCC MYA-2876) (Yeast): URA9, Dihydroorotate dehydrogenase (quinone), mitochondrial (Q874I4; physiological direction left-to-right; experimental; PMID:16774642)
- Escherichia coli (strain K12): pyrD, Dihydroorotate dehydrogenase (quinone) (P0A7E1; experimental; PMID:10074342)
- Homo sapiens (Human): DHODH, Dihydroorotate dehydrogenase (quinone), mitochondrial (Q02127; physiological direction left-to-right; experimental; PMID:8925840)
- Acaryochloris marina (strain MBIC 11017): pyrD, Dihydroorotate dehydrogenase (quinone) (B0CA74; by sequence model)
- Acidithiobacillus ferrooxidans (strain ATCC 23270 / DSM 14882 / CIP 104768 / NCIMB 8455) (Ferrobacillus ferrooxidans (strain ATCC 23270)): pyrD, Dihydroorotate dehydrogenase (quinone) (B7J5Q1; by sequence model)
- Acidithiobacillus ferrooxidans (strain ATCC 53993 / BNL-5-31) (Leptospirillum ferrooxidans (ATCC 53993)): pyrD, Dihydroorotate dehydrogenase (quinone) (B5EL46; by sequence model)
- Acidovorax ebreus (strain TPSY) (Diaphorobacter sp. (strain TPSY)): pyrD, Dihydroorotate dehydrogenase (quinone) (B9MIU2; by sequence model)
- Acidovorax sp. (strain JS42): pyrD, Dihydroorotate dehydrogenase (quinone) (A1W7S6; by sequence model)
- Acinetobacter baumannii (strain AB0057): pyrD, Dihydroorotate dehydrogenase (quinone) (B7I2L5; by sequence model)
- Acinetobacter baumannii (strain AB307-0294): pyrD, Dihydroorotate dehydrogenase (quinone) (B7GZW7; by sequence model)
- Acinetobacter baumannii (strain ACICU): pyrD, Dihydroorotate dehydrogenase (quinone) (B2HUT6; by sequence model)
- Acinetobacter baumannii (strain ATCC 17978 / DSM 105126 / CIP 53.77 / LMG 1025 / NCDC KC755 / 5377): pyrD, Dihydroorotate dehydrogenase (quinone) (A3M6Y2; by sequence model)
- Acinetobacter baumannii (strain AYE): pyrD, Dihydroorotate dehydrogenase (quinone) (B0V824; by sequence model)
- Acinetobacter baumannii (strain SDF): pyrD, Dihydroorotate dehydrogenase (quinone) (B0VKB8; by sequence model)
- Acinetobacter baylyi (strain ATCC 33305 / BD413 / ADP1): pyrD, Dihydroorotate dehydrogenase (quinone) (Q6FCL9; by sequence model)
- Actinobacillus pleuropneumoniae serotype 3 (strain JL03): pyrD, Dihydroorotate dehydrogenase (quinone) (B0BP55; by sequence model)
- Actinobacillus pleuropneumoniae serotype 5b (strain L20): pyrD, Dihydroorotate dehydrogenase (quinone) (A3N0D6; by sequence model)
- Actinobacillus pleuropneumoniae serotype 7 (strain AP76): pyrD, Dihydroorotate dehydrogenase (quinone) (B3H1B5; by sequence model)
- Actinobacillus succinogenes (strain ATCC 55618 / DSM 22257 / CCUG 43843 / 130Z): pyrD, Dihydroorotate dehydrogenase (quinone) (A6VP48; by sequence model)
- Aeromonas hydrophila subsp. hydrophila (strain ATCC 7966 / DSM 30187 / BCRC 13018 / CCUG 14551 / JCM 1027 / KCTC 2358 / NCIMB 9240 / NCTC 8049): pyrD, Dihydroorotate dehydrogenase (quinone) (A0KKK9; by sequence model)
- Aeromonas salmonicida (strain A449): pyrD, Dihydroorotate dehydrogenase (quinone) (A4SME2; by sequence model)
- Agrobacterium fabrum (strain C58 / ATCC 33970) (Agrobacterium tumefaciens (strain C58)): pyrD, Dihydroorotate dehydrogenase (quinone) (A9CK85; by sequence model)
- Akkermansia muciniphila (strain ATCC BAA-835 / DSM 22959 / JCM 33894 / BCRC 81048 / CCUG 64013 / CIP 107961 / Muc): pyrD, Dihydroorotate dehydrogenase (quinone) (B2UNA2; by sequence model)
- Albidiferax ferrireducens (strain ATCC BAA-621 / DSM 15236 / T118) (Rhodoferax ferrireducens): pyrD, Dihydroorotate dehydrogenase (quinone) (Q21WC4; by sequence model)
- Aliivibrio fischeri (strain ATCC 700601 / ES114) (Vibrio fischeri): pyrD, Dihydroorotate dehydrogenase (quinone) (Q5E5B6; by sequence model)
- Aliivibrio fischeri (strain MJ11) (Vibrio fischeri): pyrD, Dihydroorotate dehydrogenase (quinone) (B5FE17; by sequence model)
- Aliivibrio salmonicida (strain LFI1238) (Vibrio salmonicida (strain LFI1238)): pyrD, Dihydroorotate dehydrogenase (quinone) (B6ELD1; by sequence model)
- Alkalilimnicola ehrlichii (strain ATCC BAA-1101 / DSM 17681 / MLHE-1): pyrD, Dihydroorotate dehydrogenase (quinone) (Q0A8M5; by sequence model)
- Anaeromyxobacter dehalogenans (strain 2CP-C): pyrD, Dihydroorotate dehydrogenase (quinone) (Q2IQI6; by sequence model)
- Anaeromyxobacter dehalogenans (strain ATCC BAA-258 / DSM 21875 / 2CP-1): pyrD, Dihydroorotate dehydrogenase (quinone) (B8JDF0; by sequence model)
- Anaeromyxobacter sp. (strain Fw109-5): pyrD, Dihydroorotate dehydrogenase (quinone) (A7HD76; by sequence model)
- Anaeromyxobacter sp. (strain K): pyrD, Dihydroorotate dehydrogenase (quinone) (B4UG99; by sequence model)
- Aromatoleum aromaticum (strain DSM 19018 / LMG 30748 / EbN1) (Azoarcus sp. (strain EbN1)): pyrD, Dihydroorotate dehydrogenase (quinone) (Q5P1A9; by sequence model)
- Arthrobacter sp. (strain FB24): pyrD, Dihydroorotate dehydrogenase (quinone) (A0JX31; by sequence model)
- Azoarcus olearius: pyrD, Dihydroorotate dehydrogenase (quinone) (A1K7M2; by sequence model)
- Azorhizobium caulinodans (strain ATCC 43989 / DSM 5975 / JCM 20966 / LMG 6465 / NBRC 14845 / NCIMB 13405 / ORS 571): pyrD, Dihydroorotate dehydrogenase (quinone) (A8HZX8; by sequence model)
- Azotobacter vinelandii (strain DJ / ATCC BAA-1303): pyrD, Dihydroorotate dehydrogenase (quinone) (C1DDY1; by sequence model)
- Bartonella bacilliformis (strain ATCC 35685 / KC583 / Herrer 020/F12,63): pyrD, Dihydroorotate dehydrogenase (quinone) (A1URL3; by sequence model)
- Bartonella henselae (strain ATCC 49882 / DSM 28221 / CCUG 30454 / Houston 1) (Rochalimaea henselae): pyrD, Dihydroorotate dehydrogenase (quinone) (Q6G4F7; by sequence model)
- Bartonella quintana (strain Toulouse) (Rochalimaea quintana): pyrD, Dihydroorotate dehydrogenase (quinone) (Q6G159; by sequence model)
- Bartonella tribocorum (strain DSM 28219 / CCUG 45778 / CIP 105476 / IBS 506): pyrD, Dihydroorotate dehydrogenase (quinone) (A9IQ81; by sequence model)
- Baumannia cicadellinicola subsp. Homalodisca coagulata: pyrD, Dihydroorotate dehydrogenase (quinone) (Q1LT62; by sequence model)
- Bordetella avium (strain 197N): pyrD, Dihydroorotate dehydrogenase (quinone) (Q2KW44; by sequence model)
- Bordetella bronchiseptica (strain ATCC BAA-588 / NCTC 13252 / RB50) (Alcaligenes bronchisepticus): pyrD, Dihydroorotate dehydrogenase (quinone) (Q7WGE4; by sequence model)
- Bordetella parapertussis (strain 12822 / ATCC BAA-587 / NCTC 13253): pyrD, Dihydroorotate dehydrogenase (quinone) (Q7W4W6; by sequence model)
- Bordetella pertussis (strain Tohama I / ATCC BAA-589 / NCTC 13251): pyrD, Dihydroorotate dehydrogenase (quinone) (Q7VTR9; by sequence model)
- Bordetella petrii (strain ATCC BAA-461 / DSM 12804 / CCUG 43448 / CIP 107267 / Se-1111R): pyrD, Dihydroorotate dehydrogenase (quinone) (A9I8M0; by sequence model)
- Bradyrhizobium diazoefficiens (strain JCM 10833 / BCRC 13528 / IAM 13628 / NBRC 14792 / USDA 110): pyrD, Dihydroorotate dehydrogenase (quinone) (Q89VA7; by sequence model)
- Bradyrhizobium sp. (strain BTAi1 / ATCC BAA-1182): pyrD, Dihydroorotate dehydrogenase (quinone) (A5EA61; by sequence model)
- Bradyrhizobium sp. (strain ORS 278): pyrD, Dihydroorotate dehydrogenase (quinone) (A4Z2G7; by sequence model)
- Brucella abortus (strain 2308): pyrD, Dihydroorotate dehydrogenase (quinone) (Q2YPG3; by sequence model)
- Brucella abortus (strain S19): pyrD, Dihydroorotate dehydrogenase (quinone) (B2S953; by sequence model)
- Brucella abortus biovar 1 (strain 9-941): pyrD, Dihydroorotate dehydrogenase (quinone) (Q57F47; by sequence model)
- Brucella anthropi (strain ATCC 49188 / DSM 6882 / CCUG 24695 / JCM 21032 / LMG 3331 / NBRC 15819 / NCTC 12168 / Alc 37) (Ochrobactrum anthropi): pyrD, Dihydroorotate dehydrogenase (quinone) (A6WVY1; by sequence model)
- Brucella canis (strain ATCC 23365 / NCTC 10854 / RM-666): pyrD, Dihydroorotate dehydrogenase (quinone) (A9M7Z9; by sequence model)
- Brucella melitensis biotype 1 (strain ATCC 23456 / CCUG 17765 / NCTC 10094 / 16M): pyrD, Dihydroorotate dehydrogenase (quinone) (Q8YFB1; by sequence model)
- Brucella melitensis biotype 2 (strain ATCC 23457): pyrD, Dihydroorotate dehydrogenase (quinone) (C0RH28; by sequence model)
- Brucella ovis (strain ATCC 25840 / 63/290 / NCTC 10512): pyrD, Dihydroorotate dehydrogenase (quinone) (A5VNQ1; by sequence model)
- Brucella suis (strain ATCC 23445 / NCTC 10510): pyrD, Dihydroorotate dehydrogenase (quinone) (B0CJU0; by sequence model)
- Brucella suis biovar 1 (strain 1330): pyrD, Dihydroorotate dehydrogenase (quinone) (Q8G2K8; by sequence model)
- Buchnera aphidicola subsp. Acyrthosiphon pisum (strain APS) (Acyrthosiphon pisum symbiotic bacterium): pyrD, Dihydroorotate dehydrogenase (quinone) (P57443)
- Buchnera aphidicola subsp. Schizaphis graminum (strain Sg): pyrD, Dihydroorotate dehydrogenase (quinone) (Q8K9I5; by sequence model)
- Burkholderia ambifaria (strain ATCC BAA-244 / DSM 16087 / CCUG 44356 / LMG 19182 / AMMD) (Burkholderia cepacia (strain AMMD)): pyrD, Dihydroorotate dehydrogenase (quinone) (Q0BFR0; by sequence model)
- Burkholderia cenocepacia (strain ATCC BAA-245 / DSM 16553 / LMG 16656 / NCTC 13227 / J2315 / CF5610) (Burkholderia cepacia (strain J2315)): pyrD, Dihydroorotate dehydrogenase (quinone) (B4E8N4; by sequence model)
- Burkholderia cenocepacia (strain HI2424): pyrD, Dihydroorotate dehydrogenase (quinone) (A0K729; by sequence model)
- Burkholderia lata (strain ATCC 17760 / DSM 23089 / LMG 22485 / NCIMB 9086 / R18194 / 383): pyrD, Dihydroorotate dehydrogenase (quinone) (Q39GX5; by sequence model)
- Burkholderia mallei (strain ATCC 23344): pyrD, Dihydroorotate dehydrogenase (quinone) (Q62K45; by sequence model)
- Burkholderia mallei (strain NCTC 10229): pyrD, Dihydroorotate dehydrogenase (quinone) (A2S374; by sequence model)
- Burkholderia mallei (strain NCTC 10247): pyrD, Dihydroorotate dehydrogenase (quinone) (A3MJ98; by sequence model)
- Burkholderia mallei (strain SAVP1): pyrD, Dihydroorotate dehydrogenase (quinone) (A1V4A5; by sequence model)
- Burkholderia multivorans (strain ATCC 17616 / 249): pyrD, Dihydroorotate dehydrogenase (quinone) (A9AJX4; by sequence model)
- Burkholderia orbicola (strain AU 1054): pyrD, Dihydroorotate dehydrogenase (quinone) (Q1BWM4; by sequence model)
- Burkholderia pseudomallei (strain 1106a): pyrD, Dihydroorotate dehydrogenase (quinone) (A3NUS1; by sequence model)
- Burkholderia pseudomallei (strain 1710b): pyrD, Dihydroorotate dehydrogenase (quinone) (Q3JSS8; by sequence model)
- Burkholderia pseudomallei (strain 668): pyrD, Dihydroorotate dehydrogenase (quinone) (A3N925; by sequence model)
- Burkholderia pseudomallei (strain K96243): pyrD, Dihydroorotate dehydrogenase (quinone) (Q63TV1; by sequence model)
- Burkholderia thailandensis (strain ATCC 700388 / DSM 13276 / CCUG 48851 / CIP 106301 / E264): pyrD, Dihydroorotate dehydrogenase (quinone) (Q2SVL9; by sequence model)
- Candida glabrata (strain ATCC 2001 / BCRC 20586 / JCM 3761 / NBRC 0622 / NRRL Y-65 / CBS 138) (Yeast) (Nakaseomyces glabratus): URA9, Dihydroorotate dehydrogenase (quinone), mitochondrial (Q6SZS5)
- Cellvibrio japonicus (strain Ueda107) (Pseudomonas fluorescens subsp. cellulosa): pyrD, Dihydroorotate dehydrogenase (quinone) (B3PIL8; by sequence model)
- Cereibacter sphaeroides (strain ATCC 17023 / DSM 158 / JCM 6121 / CCUG 31486 / LMG 2827 / NBRC 12203 / NCIMB 8253 / ATH 2.4.1.) (Rhodobacter sphaeroides): pyrD, Dihydroorotate dehydrogenase (quinone) (Q3IZ94; by sequence model)
- Cereibacter sphaeroides (strain ATCC 17029 / ATH 2.4.9) (Rhodobacter sphaeroides): pyrD, Dihydroorotate dehydrogenase (quinone) (A3PN03; by sequence model)
- Cereibacter sphaeroides (strain KD131 / KCTC 12085) (Rhodobacter sphaeroides): pyrD, Dihydroorotate dehydrogenase (quinone) (B9KNA2; by sequence model)
- Chelativorans sp. (strain BNC1): pyrD, Dihydroorotate dehydrogenase (quinone) (Q11M76; by sequence model)
- Chloroflexus aurantiacus (strain ATCC 29364 / DSM 637 / Y-400-fl): pyrD, Dihydroorotate dehydrogenase (quinone) (B9LHC1; by sequence model)
- Chloroflexus aurantiacus (strain ATCC 29366 / DSM 635 / J-10-fl): pyrD, Dihydroorotate dehydrogenase (quinone) (A9WDI1; by sequence model)
- Christiangramia forsetii (strain DSM 17595 / CGMCC 1.15422 / KT0803) (Gramella forsetii): pyrD, Dihydroorotate dehydrogenase (quinone) (A0M4D0; by sequence model)
- Chromobacterium violaceum (strain ATCC 12472 / DSM 30191 / JCM 1249 / CCUG 213 / NBRC 12614 / NCIMB 9131 / NCTC 9757 / MK): pyrD, Dihydroorotate dehydrogenase (quinone) (Q7NX17; by sequence model)
- Citrobacter koseri (strain ATCC BAA-895 / CDC 4225-83 / SGSC4696): pyrD, Dihydroorotate dehydrogenase (quinone) (A8AID4; by sequence model)
- Clavibacter michiganensis subsp. michiganensis (strain NCPPB 382): pyrD, Dihydroorotate dehydrogenase (quinone) (A5CS38; by sequence model)
- Clavibacter sepedonicus (Clavibacter michiganensis subsp. sepedonicus): pyrD, Dihydroorotate dehydrogenase (quinone) (B0RIK6; by sequence model)
- Colwellia psychrerythraea (strain 34H / ATCC BAA-681) (Vibrio psychroerythus): pyrD, Dihydroorotate dehydrogenase (quinone) (Q480K7; by sequence model)
- Corynebacterium diphtheriae (strain ATCC 700971 / NCTC 13129 / Biotype gravis): pyrD, Dihydroorotate dehydrogenase (quinone) (Q6NH79; by sequence model)
- Corynebacterium efficiens (strain DSM 44549 / YS-314 / AJ 12310 / JCM 11189 / NBRC 100395): pyrD, Dihydroorotate dehydrogenase (quinone) (Q8FTC6; by sequence model)
- Corynebacterium glutamicum (strain ATCC 13032 / DSM 20300 / JCM 1318 / BCRC 11384 / CCUG 27702 / LMG 3730 / NBRC 12168 / NCIMB 10025 / NRRL B-2784 / 534): pyrD, Dihydroorotate dehydrogenase (quinone) (Q8NQC0; by sequence model)
- Corynebacterium glutamicum (strain R): pyrD, Dihydroorotate dehydrogenase (quinone) (A4QEA4; by sequence model)
- Corynebacterium striatum: pyrD, Dihydroorotate dehydrogenase (quinone) (Q9FB59; by sequence model)
- Coxiella burnetii (strain CbuG_Q212) (Coxiella burnetii (strain Q212)): pyrD, Dihydroorotate dehydrogenase (quinone) (B6J0A5; by sequence model)
- Coxiella burnetii (strain CbuK_Q154) (Coxiella burnetii (strain Q154)): pyrD, Dihydroorotate dehydrogenase (quinone) (B6J754; by sequence model)
- Coxiella burnetii (strain Dugway 5J108-111): pyrD, Dihydroorotate dehydrogenase (quinone) (A9KCF2; by sequence model)
- Coxiella burnetii (strain RSA 331 / Henzerling II): pyrD, Dihydroorotate dehydrogenase (quinone) (A9NCV1; by sequence model)
- Coxiella burnetii (strain RSA 493 / Nine Mile phase I): pyrD, Dihydroorotate dehydrogenase (quinone) (Q83CY0; by sequence model)
- Crocosphaera subtropica (strain ATCC 51142 / BH68) (Cyanothece sp. (strain ATCC 51142)): pyrD, Dihydroorotate dehydrogenase (quinone) (B1WUM4; by sequence model)
- Cronobacter sakazakii (strain ATCC BAA-894) (Enterobacter sakazakii): pyrD, Dihydroorotate dehydrogenase (quinone) (A7MEW0; by sequence model)
- Cupriavidus metallidurans (strain ATCC 43123 / DSM 2839 / NBRC 102507 / CH34) (Ralstonia metallidurans): pyrD, Dihydroorotate dehydrogenase (quinone) (Q1LP27; by sequence model)
- Cupriavidus necator (strain ATCC 17699 / DSM 428 / KCTC 22496 / NCIMB 10442 / H16 / Stanier 337) (Ralstonia eutropha): pyrD, Dihydroorotate dehydrogenase (quinone) (Q0KBT4; by sequence model)
- Cupriavidus pinatubonensis (strain JMP 134 / LMG 1197) (Cupriavidus necator (strain JMP 134)): pyrD, Dihydroorotate dehydrogenase (quinone) (Q472J6; by sequence model)
- Cupriavidus taiwanensis (strain DSM 17343 / BCRC 17206 / CCUG 44338 / CIP 107171 / LMG 19424 / R1) (Ralstonia taiwanensis (strain LMG 19424)): pyrD, Dihydroorotate dehydrogenase (quinone) (B3R4T0; by sequence model)
- Cyanothece sp. (strain PCC 7425 / ATCC 29141): pyrD, Dihydroorotate dehydrogenase (quinone) (B8HW33; by sequence model)
- Cyclocybe aegerita (Black poplar mushroom) (Agrocybe aegerita): URA1, Dihydroorotate dehydrogenase (quinone), mitochondrial (P28294)
- Dechloromonas aromatica (strain RCB): pyrD, Dihydroorotate dehydrogenase (quinone) (Q47GW1; by sequence model)
- Deinococcus deserti (strain DSM 17065 / CIP 109153 / LMG 22923 / VCD115): pyrD, Dihydroorotate dehydrogenase (quinone) (C1CX89; by sequence model)
- Deinococcus geothermalis (strain DSM 11300 / CIP 105573 / AG-3a): pyrD, Dihydroorotate dehydrogenase (quinone) (Q1J132; by sequence model)
- Deinococcus radiodurans (strain ATCC 13939 / DSM 20539 / JCM 16871 / CCUG 27074 / LMG 4051 / NBRC 15346 / NCIMB 9279 / VKM B-1422 / R1): pyrD, Dihydroorotate dehydrogenase (quinone) (Q9RX14)
- Delftia acidovorans (strain DSM 14801 / SPH-1): pyrD, Dihydroorotate dehydrogenase (quinone) (A9BWU2; by sequence model)
- Dichelobacter nodosus (strain VCS1703A): pyrD, Dihydroorotate dehydrogenase (quinone) (A5EV79; by sequence model)
- Drosophila melanogaster (Fruit fly): Dhod, Dihydroorotate dehydrogenase (quinone), mitochondrial (P32748)
- Ectopseudomonas mendocina (strain ymp) (Pseudomonas mendocina): pyrD, Dihydroorotate dehydrogenase (quinone) (A4XWQ0; by sequence model)
- Edwardsiella ictaluri (strain 93-146): pyrD, Dihydroorotate dehydrogenase (quinone) (C5BD71; by sequence model)
- Enterobacter sp. (strain 638): pyrD, Dihydroorotate dehydrogenase (quinone) (A4W8V7; by sequence model)
- Eremothecium gossypii (strain ATCC 10895 / CBS 109.51 / FGSC 9923 / NRRL Y-1056) (Yeast) (Ashbya gossypii): URA9, Dihydroorotate dehydrogenase (quinone), mitochondrial (Q75CE1)
- Erwinia tasmaniensis (strain DSM 17950 / CFBP 7177 / CIP 109463 / NCPPB 4357 / Et1/99): pyrD, Dihydroorotate dehydrogenase (quinone) (B2VC84; by sequence model)
- Erythrobacter litoralis (strain HTCC2594): pyrD, Dihydroorotate dehydrogenase (quinone) (Q2N6N6; by sequence model)
- Escherichia coli (strain 55989 / EAEC): pyrD, Dihydroorotate dehydrogenase (quinone) (B7LE45; by sequence model)
- Escherichia coli (strain ATCC 8739 / DSM 1576 / NBRC 3972 / NCIMB 8545 / WDCM 00012 / Crooks): pyrD, Dihydroorotate dehydrogenase (quinone) (B1IVY7; by sequence model)
- Escherichia coli (strain K12 / DH10B): pyrD, Dihydroorotate dehydrogenase (quinone) (B1X8P9; by sequence model)
- Escherichia coli (strain K12 / MC4100 / BW2952): pyrD, Dihydroorotate dehydrogenase (quinone) (C4ZQ71; by sequence model)
- Escherichia coli (strain SE11): pyrD, Dihydroorotate dehydrogenase (quinone) (B6I919; by sequence model)
- Escherichia coli (strain SMS-3-5 / SECEC): pyrD, Dihydroorotate dehydrogenase (quinone) (B1LJR7; by sequence model)
- Escherichia coli (strain UTI89 / UPEC): pyrD, Dihydroorotate dehydrogenase (quinone) (Q1RDR9; by sequence model)
- Escherichia coli O127:H6 (strain E2348/69 / EPEC): pyrD, Dihydroorotate dehydrogenase (quinone) (B7UN24; by sequence model)
- Escherichia coli O139:H28 (strain E24377A / ETEC): pyrD, Dihydroorotate dehydrogenase (quinone) (A7ZK49; by sequence model)
- Escherichia coli O157:H7: pyrD, Dihydroorotate dehydrogenase (quinone) (P0A7E2)
- Escherichia coli O157:H7 (strain EC4115 / EHEC): pyrD, Dihydroorotate dehydrogenase (quinone) (B5YT76; by sequence model)
- Escherichia coli O17:K52:H18 (strain UMN026 / ExPEC): pyrD, Dihydroorotate dehydrogenase (quinone) (B7N3A7; by sequence model)
- Escherichia coli O1:K1 / APEC: pyrD, Dihydroorotate dehydrogenase (quinone) (A1A9L5; by sequence model)
- Escherichia coli O45:K1 (strain S88 / ExPEC): pyrD, Dihydroorotate dehydrogenase (quinone) (B7MHP7; by sequence model)
- Escherichia coli O6:H1 (strain CFT073 / ATCC 700928 / UPEC): pyrD, Dihydroorotate dehydrogenase (quinone) (Q8FJ91; by sequence model)
- Escherichia coli O6:K15:H31 (strain 536 / UPEC): pyrD, Dihydroorotate dehydrogenase (quinone) (Q0TJB6; by sequence model)
- Escherichia coli O7:K1 (strain IAI39 / ExPEC): pyrD, Dihydroorotate dehydrogenase (quinone) (B7NM29; by sequence model)
- Escherichia coli O8 (strain IAI1): pyrD, Dihydroorotate dehydrogenase (quinone) (B7M874; by sequence model)
- Escherichia coli O81 (strain ED1a): pyrD, Dihydroorotate dehydrogenase (quinone) (B7MS56; by sequence model)
- Escherichia coli O9:H4 (strain HS): pyrD, Dihydroorotate dehydrogenase (quinone) (A7ZYP7; by sequence model)
- Escherichia fergusonii (strain ATCC 35469 / DSM 13698 / CCUG 18766 / IAM 14443 / JCM 21226 / LMG 7866 / NBRC 102419 / NCTC 12128 / CDC 0568-73): pyrD, Dihydroorotate dehydrogenase (quinone) (B7LNV5; by sequence model)
- Flavobacterium johnsoniae (strain ATCC 17061 / DSM 2064 / JCM 8514 / BCRC 14874 / CCUG 350202 / NBRC 14942 / NCIMB 11054 / UW101) (Cytophaga johnsonae): pyrD, Dihydroorotate dehydrogenase (quinone) (A5FHT2; by sequence model)
- Flavobacterium lutescens: pyrD, Dihydroorotate dehydrogenase (quinone) (Q9F1U7; by sequence model)
- Flavobacterium psychrophilum (strain ATCC 49511 / DSM 21280 / CIP 103535 / JIP02/86): pyrD, Dihydroorotate dehydrogenase (quinone) (A6H0L5; by sequence model)
- Gillisella ampelina (strain ATCC BAA-846 / DSM 112012 / S4) (Agrobacterium vitis): pyrD, Dihydroorotate dehydrogenase (quinone) (B9JR03; by sequence model)
- Glaesserella parasuis serovar 5 (strain SH0165) (Haemophilus parasuis): pyrD, Dihydroorotate dehydrogenase (quinone) (B8F848; by sequence model)
- Gloeobacter violaceus (strain ATCC 29082 / PCC 7421): pyrD, Dihydroorotate dehydrogenase (quinone) (Q7NC99; by sequence model)
- Gloeothece citriformis (strain PCC 7424) (Cyanothece sp. (strain PCC 7424)): pyrD, Dihydroorotate dehydrogenase (quinone) (B7KIU7; by sequence model)
- Haemophilus ducreyi (strain 35000HP / ATCC 700724): pyrD, Dihydroorotate dehydrogenase (quinone) (Q7VL56; by sequence model)
- Haemophilus influenzae (strain 86-028NP): pyrD, Dihydroorotate dehydrogenase (quinone) (Q4QKB5; by sequence model)
- Haemophilus influenzae (strain ATCC 51907 / DSM 11121 / KW20 / Rd): pyrD, Dihydroorotate dehydrogenase (quinone) (P45477)
- Haemophilus influenzae (strain PittEE): pyrD, Dihydroorotate dehydrogenase (quinone) (A5UC11; by sequence model)
- Haemophilus influenzae (strain PittGG): pyrD, Dihydroorotate dehydrogenase (quinone) (A5UEP8; by sequence model)
- Hahella chejuensis (strain KCTC 2396): pyrD, Dihydroorotate dehydrogenase (quinone) (Q2SCG9; by sequence model)
- Haloarcula marismortui (strain ATCC 43049 / DSM 3752 / JCM 8966 / VKM B-1809) (Halobacterium marismortui): pyrD, Dihydroorotate dehydrogenase (quinone) (Q5UYF1)
- Halobacterium salinarum (strain ATCC 29341 / DSM 671 / R1): pyrD, Dihydroorotate dehydrogenase (quinone) (B0R808; by sequence model)
- Halobacterium salinarum (strain ATCC 700922 / JCM 11081 / NRC-1) (Halobacterium halobium): pyrD, Dihydroorotate dehydrogenase (quinone) (Q9HMK2; by sequence model)
- Halorhodospira halophila (strain DSM 244 / SL1) (Ectothiorhodospira halophila (strain DSM 244 / SL1)): pyrD, Dihydroorotate dehydrogenase (quinone) (A1WTJ3; by sequence model)
- Hamiltonella defensa subsp. Acyrthosiphon pisum (strain 5AT): pyrD, Dihydroorotate dehydrogenase (quinone) (C4K4A3; by sequence model)
- Helicobacter acinonychis (strain Sheeba): pyrD, Dihydroorotate dehydrogenase (quinone) (Q17WU9; by sequence model)
- Helicobacter pylori (strain ATCC 700392 / 26695) (Campylobacter pylori): pyrD, Dihydroorotate dehydrogenase (quinone) (O25655)
- Helicobacter pylori (strain DSM 105292 / G27): pyrD, Dihydroorotate dehydrogenase (quinone) (B5Z6I2; by sequence model)
- Helicobacter pylori (strain HPAG1): pyrD, Dihydroorotate dehydrogenase (quinone) (Q1CU70; by sequence model)
- Helicobacter pylori (strain J99 / ATCC 700824) (Campylobacter pylori J99): pyrD, Dihydroorotate dehydrogenase (quinone) (Q9ZM11)
- Helicobacter pylori (strain P12): pyrD, Dihydroorotate dehydrogenase (quinone) (B6JL11; by sequence model)
- Helicobacter pylori (strain Shi470): pyrD, Dihydroorotate dehydrogenase (quinone) (B2USR9; by sequence model)
- Herminiimonas arsenicoxydans: pyrD, Dihydroorotate dehydrogenase (quinone) (A4G7T7; by sequence model)
- Idiomarina loihiensis (strain ATCC BAA-735 / DSM 15497 / L2-TR): pyrD, Dihydroorotate dehydrogenase (quinone) (Q5QX65; by sequence model)
- Janthinobacterium sp. (strain Marseille) (Minibacterium massiliensis): pyrD, Dihydroorotate dehydrogenase (quinone) (A6T106; by sequence model)
- Kineococcus radiotolerans (strain ATCC BAA-149 / DSM 14245 / SRS30216): pyrD, Dihydroorotate dehydrogenase (quinone) (A6WD43; by sequence model)
- Klebsiella pneumoniae subsp. pneumoniae (strain ATCC 700721 / MGH 78578): pyrD, Dihydroorotate dehydrogenase (quinone) (A6T739; by sequence model)
- Klebsiella variicola (strain 342) (Klebsiella pneumoniae): pyrD, Dihydroorotate dehydrogenase (quinone) (B5XY59; by sequence model)
- Kluyveromyces lactis (strain ATCC 8585 / CBS 2359 / DSM 70799 / NBRC 1267 / NRRL Y-1140 / WM37) (Yeast) (Candida sphaerica): URA9, Dihydroorotate dehydrogenase (quinone), mitochondrial (Q6CTX8)
- Kluyveromyces marxianus (Yeast) (Candida kefyr): URA9, Dihydroorotate dehydrogenase (quinone), mitochondrial (Q6SZS6)
- Kocuria rhizophila (strain ATCC 9341 / DSM 348 / NBRC 103217 / DC2201): pyrD, Dihydroorotate dehydrogenase (quinone) (B2GHT4; by sequence model)
- Lachancea kluyveri (strain ATCC 58438 / CBS 3082 / BCRC 21498 / NBRC 1685 / JCM 7257 / NCYC 543 / NRRL Y-12651) (Yeast) (Saccharomyces kluyveri): URA9, Dihydroorotate dehydrogenase (quinone), mitochondrial (Q6V3W9)
- Legionella pneumophila (strain Corby): pyrD, Dihydroorotate dehydrogenase (quinone) (A5ICX8; by sequence model)
- Legionella pneumophila (strain Lens): pyrD, Dihydroorotate dehydrogenase (quinone) (Q5WVN0; by sequence model)
- Legionella pneumophila (strain Paris): pyrD, Dihydroorotate dehydrogenase (quinone) (Q5X496; by sequence model)
- Legionella pneumophila subsp. pneumophila (strain Philadelphia 1 / ATCC 33152 / DSM 7513): pyrD, Dihydroorotate dehydrogenase (quinone) (Q5ZUH7; by sequence model)
- Leifsonia xyli subsp. xyli (strain CTCB07): pyrD, Dihydroorotate dehydrogenase (quinone) (Q6AE78; by sequence model)
- Leptothrix cholodnii (strain ATCC 51168 / LMG 8142 / SP-6) (Leptothrix discophora (strain SP-6)): pyrD, Dihydroorotate dehydrogenase (quinone) (B1Y3C1; by sequence model)
- Mannheimia succiniciproducens (strain KCTC 0769BP / MBEL55E): pyrD, Dihydroorotate dehydrogenase (quinone) (Q65TR8; by sequence model)
- Marinobacter nauticus (strain ATCC 700491 / DSM 11845 / VT8) (Marinobacter aquaeolei): pyrD, Dihydroorotate dehydrogenase (quinone) (A1TZG0; by sequence model)
- Marinomonas sp. (strain MWYL1): pyrD, Dihydroorotate dehydrogenase (quinone) (A6VW35; by sequence model)
- Mesorhizobium japonicum (strain LMG 29417 / CECT 9101 / MAFF 303099) (Mesorhizobium loti (strain MAFF 303099)): pyrD, Dihydroorotate dehydrogenase (quinone) (Q98B89; by sequence model)
- Methylacidiphilum infernorum (isolate V4) (Methylokorus infernorum (strain V4)): pyrD, Dihydroorotate dehydrogenase (quinone) (B3DX48; by sequence model)
